UDP-N-acetyl-alpha-D-glucosamine biosynthesis in Priestia megaterium (Bacillus megaterium)

Class: Nucleotide-sugar biosynthesis

Sub-pathway: N-acetyl-alpha-D-glucosamine 1-phosphate from alpha-D-glucosamine 6-phosphate (route II)
Step 2 of 2: Bifunctional protein GlmU, gene glmU, UniProt P28017, EC 2.7.7.23, 2.3.1.157
  alpha-D-glucosamine 1-phosphate + acetyl-CoA = N-acetyl-alpha-D-glucosamine 1-phosphate + CoA + H(+) [RHEA:13725]
  N-acetyl-alpha-D-glucosamine 1-phosphate + UTP + H(+) = UDP-N-acetyl-alpha-D-glucosamine + diphosphate [RHEA:13509]
  Cofactors: Mg(2+)
  Location: Cytoplasm
  Function: Catalyzes the last two sequential reactions in the de novo biosynthetic pathway for UDP-N-acetylglucosamine (UDP-GlcNAc). The C-terminal domain catalyzes the transfer of acetyl group from acetyl coenzyme A to glucosamine-1-phosphate (GlcN-1-P) to produce N-acetylglucosamine-1-phosphate (GlcNAc-1-P), which is converted into UDP-GlcNAc by the transfer of uridine 5-monophosphate (from uridine 5-triphosphate), a reaction catalyzed by the N-terminal domain (By similarity).

Sub-pathway: UDP-N-acetyl-alpha-D-glucosamine from N-acetyl-alpha-D-glucosamine 1-phosphate
Step 1 of 1: Bifunctional protein GlmU, gene glmU, UniProt P28017, EC 2.7.7.23, 2.3.1.157
  alpha-D-glucosamine 1-phosphate + acetyl-CoA = N-acetyl-alpha-D-glucosamine 1-phosphate + CoA + H(+) [RHEA:13725]
  N-acetyl-alpha-D-glucosamine 1-phosphate + UTP + H(+) = UDP-N-acetyl-alpha-D-glucosamine + diphosphate [RHEA:13509]
  Cofactors: Mg(2+)
  Location: Cytoplasm
